A drug

Properties:
Formula: C6H6O24P6. 12Na
Exact mass: 923.6447
Mol weight: 923.82

Efficacy:
Pharmaceutic aid

Name of this drug: Phytate persodium (USAN)
KEGG drug D05469

Classification:
Risk category of Japanese OTC drugs > Third-class OTC drugs > Inorganic and organic chemicals > Phytin

Cross-references:
CAS: 17211-15-3
PubChem: 47207138
LigandBox: D05469
NIKKAJI: J9.080H
